UMP biosynthesis via de novo pathway in Thermococcus gammatolerans (strain DSM 15229 / JCM 11827 / EJ3)

Class: Pyrimidine metabolism

Sub-pathway: (S)-dihydroorotate from bicarbonate
Step 2 of 3: Aspartate carbamoyltransferase catalytic subunit, gene pyrB (TGAM_2088), UniProt C5A2H1, EC 2.1.3.2
  carbamoyl phosphate + L-aspartate = N-carbamoyl-L-aspartate + phosphate + H(+) [RHEA:20013]
  Function: Catalyzes the condensation of carbamoyl phosphate and aspartate to form carbamoyl aspartate and inorganic phosphate, the committed step in the de novo pyrimidine nucleotide biosynthesis pathway.
  Evidence for the pathway: by sequence model

Sub-pathway: UMP from orotate
Step 1 of 2: Orotate phosphoribosyltransferase, gene pyrE (TGAM_1900), UniProt C5A1Y3, EC 2.4.2.10
  orotidine 5'-phosphate + diphosphate = orotate + 5-phospho-alpha-D-ribose 1-diphosphate [RHEA:10380]
  Cofactors: Mg(2+)
  Function: Catalyzes the transfer of a ribosyl phosphate group from 5-phosphoribose 1-diphosphate to orotate, leading to the formation of orotidine monophosphate (OMP).
  Evidence for the pathway: by sequence model
